Asian ginseng
Rattus norvegicus, Comparative Toxicogenomics Database, MeSH C000713447

Asian ginseng results in increased expression of mRNA:
- Bcl2 (PMID 33749107)

Interactions in context:
- Asian ginseng inhibits the reaction [Silicon Dioxide results in increased expression of BAX mRNA] (PMID 33749107)
- Asian ginseng inhibits the reaction [Silicon Dioxide results in decreased expression of BCL2 mRNA] (PMID 33749107)
- Asian ginseng inhibits the reaction [Silicon Dioxide results in increased expression of BECN1 mRNA] (PMID 33749107)
- Asian ginseng inhibits the reaction [Silicon Dioxide results in decreased activity of CAT protein] (PMID 33749107)
- Asian ginseng inhibits the reaction [Silicon Dioxide results in increased expression of IL1B mRNA] (PMID 33749107)
- Asian ginseng inhibits the reaction [Silicon Dioxide results in increased expression of PTGS2 mRNA] (PMID 33749107)
- Asian ginseng inhibits the reaction [Silicon Dioxide results in increased expression of TGFB1 mRNA] (PMID 33749107)
- Asian ginseng inhibits the reaction [Silicon Dioxide results in increased expression of TNF mRNA] (PMID 33749107)

Effects on cell and tissue processes:
- [[Amifostine co-treated with Asian ginseng] results in decreased cellular response to ionizing radiation] which results in decreased apoptotic process, in Kidney Tubules, Epithelial Cells (PMID 36455263)
- [Asian ginseng results in decreased cellular response to ionizing radiation] which results in decreased apoptotic process, in Kidney Tubules, Epithelial Cells (PMID 36455263)
- [[Amifostine co-treated with Asian ginseng] results in decreased cellular response to ionizing radiation] which results in decreased abundance of 8-Hydroxy-2'-Deoxyguanosine, in Kidney Tubules, Epithelial Cells (PMID 36455263)
- [[Amifostine co-treated with Asian ginseng] results in decreased cellular response to ionizing radiation] which results in decreased expression of CASP3 protein, in Kidney Tubules, Epithelial Cells (PMID 36455263)
- [Asian ginseng co-treated with Amifostine] results in decreased cellular response to ionizing radiation, in Kidney (PMID 36455263)
- [[Asian ginseng co-treated with Amifostine] results in decreased cellular response to ionizing radiation] which results in decreased lipid oxidation, in Kidney (PMID 36455263)
- [[[Asian ginseng co-treated with Amifostine] results in decreased cellular response to ionizing radiation] which results in decreased lipid oxidation] which results in decreased abundance of Malondialdehyde, in Kidney (PMID 36455263)
- [[Asian ginseng co-treated with Amifostine] results in decreased cellular response to ionizing radiation] which results in increased abundance of Glutathione, in Kidney (PMID 36455263)
- Asian ginseng results in decreased cellular response to ionizing radiation, in Kidney (PMID 36455263)
- [Asian ginseng results in decreased cellular response to ionizing radiation] which results in decreased abundance of 8-Hydroxy-2'-Deoxyguanosine, in Kidney Tubules, Epithelial Cells (PMID 36455263)
- [Asian ginseng results in decreased cellular response to ionizing radiation] which results in decreased expression of CASP3 protein, in Kidney Tubules, Epithelial Cells (PMID 36455263)
- [[Asian ginseng results in decreased cellular response to ionizing radiation] which results in decreased lipid oxidation] which results in decreased abundance of Malondialdehyde, in Kidney (PMID 36455263)
- [Asian ginseng results in decreased cellular response to ionizing radiation] which results in increased abundance of Glutathione, in Kidney (PMID 36455263)
- Asian ginseng inhibits the reaction [Silicon Dioxide results in decreased glutathione derivative biosynthetic process], in Liver (PMID 33749107)
- Asian ginseng results in increased glutathione derivative biosynthetic process, in Liver (PMID 33749107)
- Asian ginseng inhibits the reaction [Silicon Dioxide results in increased glutathione metabolic process], in Liver (PMID 33749107)
- Asian ginseng inhibits the reaction [[Silicon Dioxide results in increased glutathione metabolic process] which results in decreased abundance of Glutathione], in Liver (PMID 33749107)
- Asian ginseng inhibits the reaction [Silicon Dioxide results in increased lipid oxidation], in Liver (PMID 33749107)
- Asian ginseng inhibits the reaction [[Silicon Dioxide results in increased lipid oxidation] which results in increased abundance of Malondialdehyde], in Liver (PMID 33749107)
- Asian ginseng inhibits the reaction [Silicon Dioxide results in increased negative regulation of glutathione peroxidase activity], in Liver (PMID 33749107)
- Asian ginseng inhibits the reaction [Silicon Dioxide results in increased negative regulation of mitotic cell cycle], in Liver (PMID 33749107)
- Asian ginseng inhibits the reaction [Silicon Dioxide results in increased negative regulation of superoxide dismutase activity], in Liver (PMID 33749107)
- Asian ginseng inhibits the reaction [Silicon Dioxide results in increased positive regulation of cellular extravasation], in Liver, Leukocytes, Mononuclear (PMID 33749107)
- Asian ginseng inhibits the reaction [Silicon Dioxide results in increased positive regulation of DNA catabolic process], in Liver (PMID 33749107)
- Asian ginseng results in increased positive regulation of mitotic cell cycle, in Liver (PMID 33749107)
